Organism: Sorangium cellulosum (strain So ce56) (Polyangium cellulosum (strain So ce56))

Sub-pathway: L-glutamate 5-semialdehyde from L-glutamate
Step 2 of 2: Gamma-glutamyl phosphate reductase, gene proA (sce3676), UniProt A9GVS8, EC 1.2.1.41
  L-glutamate 5-semialdehyde + phosphate + NADP(+) = L-glutamyl 5-phosphate + NADPH + H(+) [RHEA:19541]
  Location: Cytoplasm
  Function: Catalyzes the NADPH-dependent reduction of L-glutamate 5-phosphate into L-glutamate 5-semialdehyde and phosphate. The product spontaneously undergoes cyclization to form 1-pyrroline-5-carboxylate.
  Evidence for the pathway: by sequence model

Pathway: L-proline biosynthesis (amino-acid biosynthesis) in Sorangium cellulosum (strain So ce56) (Polyangium cellulosum (strain So ce56)).
